MNXR205816: reaction in the MetaNetX namespace

Reaction: compound 0048591 + H(+) + O2 = carboxyibuprofen + H2O
Mass and charge balanced.

The same reaction in each source database:
- VMH IBUP_RCYPCARhep: O2 + 3-hydroxy R-ibuprofen => Water + h + R-carboxy ibuprofen
